Reaction: Hydrogenobyrinate c-monoamide (MNXM1099984) + ATP (MNXM3) + NH4(+) (MNXM729302) + H2O (WATER) = ADP (MNXM40333) + hydrogenobyrinate a,c-diamide (MNXM726057) + phosphate (MNXM9)
Not balanced or not checked.

The same reaction in each source database:
- SABIO-RK: ATP + H2O + NH3 + Hydrogenobyrinate c-monoamide = ADP + Phosphate + Hydrogenobyrinate a,c diamide

Names: hydrogenobyrinic acid a,c-diamide synthase (glutamine-hydrolyzing)
EC numbers: 6.3.5.9 (hydrogenobyrinic acid a,c-diamide synthase (glutamine-hydrolyzing))
Source identifiers: SABIO-RK 14700
MetaNetX MNXR172534
